tbx2a (ZFIN:ZDB-GENE-990917-4)
GO-CAM causal activity model. Organism: Danio rerio.

Annotated activities:
- tbx2a acts causally upstream of or within late distal convoluted tubule development [PMID 27840199]
- tbx2a acts causally upstream of or within embryonic heart tube development [PMID 17460765]
- tbx2a acts causally upstream of or within cardiac chamber development [PMID 21448936]
- tbx2a acts causally upstream of or within proximal convoluted tubule development [PMID 27840199]
- tbx2a acts causally upstream of or within pharyngeal system development [PMID 24130849]
- tbx2a acts causally upstream of or within pronephros development [PMID 27840199]
- tbx2a has protein binding; input tbx1 [PMID 24130849]